Curated chemical-gene interactions, Comparative Toxicogenomics Database
Organism: Homo sapiens

The compound analog results in increased phosphorylation of protein:
- MAP2K1, MAP2K2, MAP2K4, MAPK1, MAPK3, MAPK8, MAPK9 (PMID 28722351)

The compound results in decreased expression of protein:
- BCL2, BID, ESR1, TFF1 (PMID 24480042)
- ACTA2 (PMID 30502394)

The compound results in increased expression of protein:
- BAX, CYCS, TP53 (PMID 24480042)
- HDAC1, SIRT3 (PMID 30502394)

The compound results in increased activity of protein:
- CASP7, CASP8 (PMID 24480042)
- CASP9 (PMID 23954321)

The compound analog results in decreased expression of mRNA:
- MMP2, MMP9 (PMID 28722351)

The compound analog results in decreased expression of protein:
- MMP2, MMP9 (PMID 28722351)

The compound affects the localization of protein:
- AIFM1 (PMID 24480042)

The compound results in decreased phosphorylation of protein:
- AKT1 (PMID 23954321)

The compound results in decreased secretion of protein:
- HMGB1 (PMID 30502394)

The compound results in increased cleavage of protein:
- PARP1 (PMID 23954321)

Interactions in context:
- diphenyleneiodonium promotes the reaction [the compound results in decreased expression of ACTA2 protein] (PMID 30502394)
- [the compound co-treated with MK 2206] results in decreased expression of ACTA2 protein (PMID 30502394)
- the compound promotes the reaction [diphenyleneiodonium results in decreased expression of ACTA2 protein] (PMID 30502394)
- SIRT3 protein affects the reaction [the compound results in decreased expression of ACTA2 protein] (PMID 30502394)
- [the compound co-treated with MK 2206] results in decreased phosphorylation of AKT1 protein (PMID 30502394)
- the compound inhibits the reaction [APP protein binds to APP protein] (PMID 38552766)
- the compound inhibits the reaction [1-Methyl-4-phenylpyridinium results in increased expression of BAX mRNA] (PMID 26357513)
- the compound inhibits the reaction [1-Methyl-4-phenylpyridinium results in decreased expression of BCL2 mRNA] (PMID 26357513)
- the compound inhibits the reaction [1-Methyl-4-phenylpyridinium results in increased activity of CASP3 protein] (PMID 26357513)
- ESR1 protein affects the reaction [the compound results in increased activity of CASP7 protein] (PMID 24480042)
- ESR1 protein affects the susceptibility to the compound (PMID 24480042)
- diphenyleneiodonium promotes the reaction [the compound results in decreased secretion of HMGB1 protein] (PMID 30502394)
- the compound affects the localization of and results in decreased acetylation of HMGB1 protein (PMID 30502394)
- the compound promotes the reaction [diphenyleneiodonium results in decreased secretion of HMGB1 protein] (PMID 30502394)
- SIRT3 protein affects the reaction [the compound results in decreased secretion of HMGB1 protein] (PMID 30502394)
- the compound results in decreased expression of and results in decreased phosphorylation of MAPK1 protein (PMID 23954321)
- the compound results in decreased expression of and results in decreased phosphorylation of MAPK3 protein (PMID 23954321)
- 2-(2-amino-3-methoxyphenyl)-4H-1-benzopyran-4-one inhibits the reaction [the compound analog results in decreased expression of MMP2 protein] (PMID 28722351)
- pyrazolanthrone inhibits the reaction [the compound analog results in decreased expression of MMP2 protein] (PMID 28722351)
- 2-(2-amino-3-methoxyphenyl)-4H-1-benzopyran-4-one inhibits the reaction [the compound analog results in decreased expression of MMP9 protein] (PMID 28722351)
- pyrazolanthrone inhibits the reaction [the compound analog results in decreased expression of MMP9 protein] (PMID 28722351)
- the compound inhibits the reaction [1-Methyl-4-phenylpyridinium results in increased expression of TP53 mRNA] (PMID 26357513)

Effects on cell and tissue processes:
- ESR1 protein affects the reaction [the compound affects activation of cysteine-type endopeptidase activity], in MCF-7 Cells (PMID 24480042)
- the compound affects activation of cysteine-type endopeptidase activity, in MCF-7 Cells (PMID 24480042)
- the compound inhibits the reaction [1-Methyl-4-phenylpyridinium results in increased apoptotic process], in Neurons, Cell Line, Tumor (PMID 26357513)
- the compound results in increased apoptotic process, in Colon, Cell Line, Tumor (PMID 23954321)
- Fluorouracil promotes the reaction [the compound results in decreased cell population proliferation], in Colon, Cell Line, Tumor (PMID 23954321)
- the compound promotes the reaction [Fluorouracil results in decreased cell population proliferation], in Colon, Cell Line, Tumor (PMID 23954321)
- the compound results in decreased cell population proliferation, in Colon, Cell Line, Tumor (PMID 23954321)
- the compound results in decreased cellular metabolic process, in MDA-MB-231 Cells (PMID 32691623)
- the compound results in decreased cellular metabolic process, in Prostate, Cell Line, Tumor (PMID 32691623)
- 2-(2-amino-3-methoxyphenyl)-4H-1-benzopyran-4-one inhibits the reaction [the compound analog results in increased negative regulation of cell migration], in Hepatocytes, Cell Line, Tumor (PMID 28722351)
- the compound analog results in increased negative regulation of cell migration, in Hepatocytes, Cell Line, Tumor (PMID 28722351)
- pyrazolanthrone inhibits the reaction [the compound analog results in increased negative regulation of cell migration], in Hepatocytes, Cell Line, Tumor (PMID 28722351)
- ESR1 protein affects the reaction [the compound affects negative regulation of cell population proliferation], in MCF-7 Cells (PMID 24480042)
- the compound affects negative regulation of cell population proliferation, in MCF-7 Cells (PMID 24480042)
- 2-(2-amino-3-methoxyphenyl)-4H-1-benzopyran-4-one inhibits the reaction [the compound analog results in increased negative regulation of extracellular matrix disassembly], in Hepatocytes, Cell Line, Tumor (PMID 28722351)
- the compound analog results in increased negative regulation of extracellular matrix disassembly, in Hepatocytes, Cell Line, Tumor (PMID 28722351)
- pyrazolanthrone inhibits the reaction [the compound analog results in increased negative regulation of extracellular matrix disassembly], in Hepatocytes, Cell Line, Tumor (PMID 28722351)
- ESR1 protein affects the reaction [the compound affects positive regulation of apoptotic process], in MCF-7 Cells (PMID 24480042)
- the compound affects positive regulation of apoptotic process, in MCF-7 Cells (PMID 24480042)
- the compound inhibits the reaction [1-Methyl-4-phenylpyridinium results in increased reactive oxygen species biosynthetic process], in Neurons, Cell Line, Tumor (PMID 26357513)
- the compound affects regulation of mitochondrial membrane potential, in Colon, Cell Line, Tumor (PMID 23954321)

Compound: mangostin (MeSH C021053)
